Equation: 3-cyano-L-alanine + 2 H2O = L-aspartate + NH4(+)
Left side:
- 3-cyano-L-alanine [3-cyano-L-alanine zwitterion]: CHEBI:77860; formula C4H6N2O2, charge 0; SMILES N#CC[C@H]([NH3+])C(=O)[O-]
- 2 x H2O [water]: CHEBI:15377; formula H2O, charge 0; SMILES O
Right side:
- L-aspartate [L-aspartate(1−)]: CHEBI:29991; formula C4H6NO4, charge -1; SMILES [NH3+][C@@H](CC(=O)[O-])C(=O)[O-]
- NH4(+) [ammonium]: CHEBI:28938; formula H4N, charge 1; SMILES [NH4+]
Reaction SMILES (left to right): N#CC[C@H]([NH3+])C(=O)[O-].[H]O[H].[H]O[H]>>[NH3+][C@@H](CC(=O)[O-])C(=O)[O-].[H][N+]([H])([H])[H]
Status: approved, chemically balanced.
Specific form of: a nitrile + 2 H2O = a carboxylate + NH4(+) (RHEA:21724)
General form of 1 reaction(s):
- 4-hydroxybenzaldehyde + NADP(+) + H2O = 4-hydroxybenzoate + NADPH + 2 H(+) (RHEA:47936)

Enzymes curated in Swiss-Prot (6 proteins, 4 organisms):
- Lupinus angustifolius (Narrow-leaved blue lupine): NIT4B (Q3LRV4; experimental; PMID:16786295); NIT4A (Q5QGZ8; experimental; PMID:16786295)
- Arabidopsis thaliana (Mouse-ear cress): NIT4 (P46011)
- Nicotiana tabacum (Common tobacco): NIT4A (Q42965); NIT4B (Q42966)
- Oryza sativa subsp. japonica (Rice): NIT4 (Q6H849)

Literature: PMID:16786295

Enzyme classification: EC 3.5.5.4, cyanoalanine nitrilase
Gene Ontology function: GO:0047427 cyanoalanine nitrilase activity
Cross-references: MetaCyc 3.5.5.4-RXN; KEGG R00486
Comment: Published in: Yanase, H., Sakai, T., Tonomuro, K. (1983). "Purification, crystallization and some properties of beta-cyano-L-alanine-degrading enzyme in Pseudomonas sp. 13." Agric. Biol. Chem. 47:473-482. Multi-step reaction: RHEA:15385 and RHEA:21016
Rhea entry RHEA:11188.
